MNXR157722: Galactolipid galactosyltransferase(18:1(9Z)/16:3(6Z,9Z,12Z))

Reaction: 1,2-Diacyl-sn-glycerol(18:1(9Z)/16:3(6Z,9Z,12Z)) (MNXM1091543) + Digalactosyl-diacylglycerol(18:1(9Z)/16:3(6Z,9Z,12Z)) (MNXM1092842) = 2 1,2-Diacyl-3-O-galactosyl-sn-glycerol(18:1(9Z)/16:3(6Z,9Z,12Z)) (MNXM1093375)
Not balanced or not checked.
Compounds:
- 1,2-Diacyl-sn-glycerol(18:1(9Z)/16:3(6Z,9Z,12Z)) (MNXM1091543; biggM:12dgr1819Z163n4)
- Digalactosyl-diacylglycerol(18:1(9Z)/16:3(6Z,9Z,12Z)) (MNXM1092842; biggM:dgdg1819Z163n4)
- 1,2-Diacyl-3-O-galactosyl-sn-glycerol(18:1(9Z)/16:3(6Z,9Z,12Z)) (MNXM1093375; biggM:mgdg1819Z163n4)

The same reaction in each source database:
- BiGG GGGT_OLE_HDTE_15_h (Galactolipid galactosyltransferase(18:1(9Z)/16:3(6Z,9Z,12Z))): Digalactosyl-diacylglycerol(18:1(9Z)/16:3(6Z,9Z,12Z)) + 1,2-Diacyl-sn-glycerol(18:1(9Z)/16:3(6Z,9Z,12Z)) = 2 1,2-Diacyl-3-O-galactosyl-sn-glycerol(18:1(9Z)/16:3(6Z,9Z,12Z))
